Regulon: CggR regulon
Species: Bacillus halodurans C-125
Database: RegPrecise 3
Biological process: Glycolysis
Effector: Fructose-1,6-diphosphate
Regulator family: SorC
Regulator locus tag: BH3561
Regulog: CggR - Bacillales
Regulator type: Transcription factor
Regulation mode: repressor
Size: 6 genes in 1 operons
Method: comparative genomics reconstruction; positions are relative to the first gene's start codon

Regulated operons:
Operon cggR-gapA-pgk-tpiA-pgm-eno
  Site: CGGGACGTAAAATGTCTATGAGGGTCAAAAAACGTCC at -77 (score 6.6)
  cggR (BH3561): Transcriptional regulator of central glycolytic gene, SorC family
  gapA (BH3560): NAD-dependent glyceraldehyde-3-phosphate dehydrogenase (EC 1.2.1.12)
  pgk (BH3559): Phosphoglycerate kinase (EC 2.7.2.3)
  tpiA (BH3558): Triosephosphate isomerase (EC 5.3.1.1)
  pgm (BH3557): 2,3-bisphosphoglycerate-independent phosphoglycerate mutase (EC 5.4.2.1)
  eno (BH3556): Enolase (EC 4.2.1.11)
